Hydrocarbons
Carangoides, Comparative Toxicogenomics Database, MeSH D006838

Hydrocarbons results in increased expression of protein:
- CYP1A (PMID 15935404)
